EBNA1BP2: innate immunity interactions
Curated in InnateDB. Organism: Homo sapiens.

RECQL physically associates with EBNA1BP2 promoter (physical association). chromatin immunoprecipitation assay, epithelial cell, breast adenocarcinoma cell line, PMID 24932474
SUZ12 physically associates with EBNA1BP2 (physical association). anti bait coimmunoprecipitation, epithelial cell, prostate gland, PMID 24457600